Organism: Bos taurus
Type: enzyme
General function: Energy production and conversion

Associated metabolites:
Ubiquinol; QH2; NADH; Ubiquinone; Ubiquinol-6

Protein: NADH-ubiquinone oxidoreductase chain 1 (gene ND1, UniProt Q45MC5, BMDBP00283)